Reaction: 6-O-methyldeacetylisoipecoside (MNXM114463) + H2O (WATER) = 6-O-methyldeacetylisoipecoside aglycone (MNXM114464) + D-glucose (MNXM1364061)
Mass and charge balanced.
Compounds:
- 6-O-methyldeacetylisoipecoside (MNXM114463; chebi:229555), C26H36NO11, charge 1, SMILES C=C[C@H]1[C@H](O[C@@H]2O[C@H](CO)[C@@H](O)[C@H](O)[C@H]2O)OC=C(C(=O)OC)[C@H]1C[C@@H]1[NH2+]CCC2=C1C=C(O)C(OC)=C2
- H2O (WATER; mnx:WATER), H2O, charge 0, SMILES [H]O[H]
- 6-O-methyldeacetylisoipecoside aglycone (MNXM114464; chebi:229556), C20H26NO6, charge 1, SMILES C=C[C@H]1[C@H](O)OC=C(C(=O)OC)[C@H]1C[C@@H]1[NH2+]CCC2=C1C=C(O)C(OC)=C2
- D-glucose (MNXM1364061; chebi:4167), C6H12O6, charge 0, SMILES OC[C@H]1OC(O)[C@H](O)[C@@H](O)[C@@H]1O

The same reaction in each source database:
- KEGG: 6-O-Methyldeacetylisoipecoside + H2O <=> D-Glucose + 6-O-Methyl-N-deacetylisoipecoside aglycon
- MetaCyc: 6-O-methyl-N-deacetylisoipecoside + H2O => 6-O-methyl-N-deacetylisoipecoside aglycon + D-glucopyranose
- Rhea: 6-O-methyldeacetylisoipecoside + H2O = 6-O-methyldeacetylisoipecoside aglycone + D-glucose
- ModelSEED: H2O + 6-O-methyl-N-deacetylisoipecoside = D-Glucose + 6-O-methyl-N-deacetylisoipecoside aglycon

Names: 6-O-methyldeacetylisoipecoside:beta-glucosidase; ipecoside beta-D-glucosidase
EC numbers: 3.2.1.220 (ipecoside beta-D-glucosidase)
Source identifiers: KEGG R11682, MetaCyc RXN-13791, Rhea 78891, ModelSEED rxn44154
MetaNetX MNXR118302
